Merlin, a “Magic” Linker Between the Extracellular Cues and Intracellular Signaling Pathways that Regulate Cell Motility, Proliferation, and Survival.
Merlin, a “Magic” Linker Between the Extracellular Cues and Intracellular Signaling Pathways that Regulate Cell Motility, Proliferation, and Survival. Ivan Stamenkovic, et al. Curr Protein Pept Sci. ;11(6):471-484. PMC2946555, F2

A working model of merlin-mediated signaling events and their potential cross-talks (the components of Drosophila Hippo signaling pathway are underlined): merlin functions upstream of the mammalian Hippo (merlin-MST1/2-LATS1/2-YAP) and JNK/p38 signaling pathways and plays an essential role in regulating the cell response to the stresses and stress-induced apoptosis as well as to proliferation/survival signals. Merlin antagonizes CD44 function and inhibits activities of RTKs and the RTK-derived growth and survival signals. CD44 function upstream of mammalian Hippo signaling pathway attenuates the stress induced activation of the hippo signaling pathway, however, enhances activities of RTKs.

Automatic matches of the figure's words to Drosophila melanogaster gene names (unchecked): erm, Akt, mats, p53, Diap1
Automatic matches of the figure's words to Homo sapiens gene names (unchecked): CDH1, MST1, LATS1
Automatic matches of the figure's words to Mus musculus gene names (unchecked): Cdh1, Mst1, Lats1
